T-box(Arg) regulon
Lactobacillus sakei subsp. sakei 23K, RegPrecise 3

Biological process: Amino acid metabolism
Effector: Arg-tRNA
Regulator family: RF00230
Regulog: T-box(Arg) - Lactobacillaceae
Regulator type: RNA regulatory element
Size: 1 genes in 1 operons
Method: comparative genomics reconstruction; positions are relative to the first gene's start codon

Regulated operons:
Operon argS
  Element: GAACAGTCAAAAGAA... at -215 (score 66.8)
  argS (LSA1421): Arginyl-tRNA synthetase (EC 6.1.1.19)
